MNXR183010: reaction in the MetaNetX namespace

Reaction: UDP (MNXM1102128) + (Gal)2(GlcA)1(Xyl)1(Ser)1 (MNXM174014) = UDP-alpha-D-glucuronate (MNXM1104890) + (Gal)2(Xyl)1(Ser)1 (MNXM174024)
Not balanced or not checked.
Compounds:
- UDP (MNXM1102128; chebi:58223), C9H11N2O12P2, charge -3, SMILES O=C1C=CN([C@@H]2O[C@H](COP(=O)([O-])OP(=O)([O-])[O-])[C@@H](O)[C@H]2O)C(=O)N1
- (Gal)2(GlcA)1(Xyl)1(Ser)1 (MNXM174014; seedM:cpd21608)
- UDP-alpha-D-glucuronate (MNXM1104890; chebi:58052), C15H19N2O18P2, charge -3, SMILES O=C1C=CN([C@@H]2O[C@H](COP(=O)([O-])OP(=O)([O-])O[C@H]3O[C@H](C(=O)[O-])[C@@H](O)[C@H](O)[C@H]3O)[C@@H](O)[C@H]2O)C(=O)N1
- (Gal)2(Xyl)1(Ser)1 (MNXM174024; seedM:cpd21607)

The same reaction in each source database:
- ModelSEED rxn39537: UDPglucuronate + (Gal)2(Xyl)1(Ser)1 = UDP + (Gal)2(GlcA)1(Xyl)1(Ser)1
